Curated chemical-gene interactions, Comparative Toxicogenomics Database
Organism: Mus musculus

The compound metabolite results in increased expression of protein modified form:
- Casp3, H2ax, Trp53 (PMID 33961949)

The compound metabolite results in increased expression of protein:
- Cdkn1a (PMID 33961949)

Interactions in context:
- Acetylcysteine inhibits the reaction [the compound metabolite results in increased expression of CASP3 protein modified form] (PMID 33961949)
- pifithrin promotes the reaction [the compound metabolite results in increased expression of CASP3 protein modified form] (PMID 33961949)
- TRP53 inhibits the reaction [the compound metabolite results in increased expression of CASP3 protein modified form] (PMID 33961949)
- Acetylcysteine inhibits the reaction [the compound metabolite results in increased expression of CDKN1A protein] (PMID 33961949)
- pifithrin inhibits the reaction [the compound metabolite results in increased expression of CDKN1A protein] (PMID 33961949)
- TRP53 promotes the reaction [the compound metabolite results in increased expression of CDKN1A protein] (PMID 33961949)
- Acetylcysteine inhibits the reaction [the compound metabolite results in increased expression of H2AX protein modified form] (PMID 33961949)
- pifithrin promotes the reaction [the compound metabolite results in increased expression of H2AX protein modified form] (PMID 33961949)
- TRP53 inhibits the reaction [the compound metabolite results in increased expression of H2AX protein modified form] (PMID 33961949)
- the compound metabolite results in increased expression of and affects the localization of TRP53 protein (PMID 33961949)
- Acetylcysteine inhibits the reaction [the compound metabolite results in increased expression of TRP53 protein] (PMID 33961949)
- Acetylcysteine inhibits the reaction [the compound metabolite results in increased expression of TRP53 protein modified form] (PMID 33961949)

Effects on cell and tissue processes:
- the compound metabolite results in increased negative regulation of cell population proliferation, in Microglia, Cell Line, Transformed (PMID 33961949)
- pifithrin promotes the reaction [the compound metabolite results in increased negative regulation of cell population proliferation], in Microglia, Cell Line, Transformed (PMID 33961949)
- TRP53 inhibits the reaction [the compound metabolite results in increased negative regulation of cell population proliferation], in Microglia, Cell Line, Transformed (PMID 33961949)
- the compound metabolite results in increased negative regulation of G2/M transition of mitotic cell cycle, in Microglia, Cell Line, Transformed (PMID 33961949)
- the compound metabolite results in increased positive regulation of apoptotic process, in Microglia, Cell Line, Transformed (PMID 33961949)
- the compound metabolite results in increased positive regulation of protein localization to nucleus, in Microglia, Cell Line, Transformed (PMID 33961949)
- [the compound metabolite results in increased positive regulation of protein localization to nucleus] which affects the localization of TRP53 protein, in Microglia, Cell Line, Transformed (PMID 33961949)
- the compound metabolite results in increased positive regulation of reactive oxygen species biosynthetic process, in Microglia, Cell Line, Transformed (PMID 33961949)
- the compound metabolite results in increased positive regulation of response to DNA damage stimulus, in Microglia, Cell Line, Transformed (PMID 33961949)
- [the compound metabolite results in increased positive regulation of response to DNA damage stimulus] which results in increased expression of H2AX protein modified form, in Microglia, Cell Line, Transformed (PMID 33961949)

Compound: 2,4-dibromophenol (MeSH C013930)
